4-tert-octylphenol
Anolis carolinensis, Comparative Toxicogenomics Database, MeSH C105260

4-tert-octylphenol binds to protein:
- ESR1 (PMID 11162928)
